PTGES: pathway-derived functional interactions
Reactome functional interaction network. Organism: Homo sapiens.

- PTGES is acted on by [expression control] TFAP2A.